Organism: Bordetella petrii (strain ATCC BAA-461 / DSM 12804 / CCUG 43448 / CIP 107267 / Se-1111R)

Sub-pathway: 1-deoxy-D-xylulose 5-phosphate from D-glyceraldehyde 3-phosphate and pyruvate
Step 1 of 1: 1-deoxy-D-xylulose-5-phosphate synthase, gene dxs (Bpet3060), UniProt A9ITB0, EC 2.2.1.7
  D-glyceraldehyde 3-phosphate + pyruvate + H(+) = 1-deoxy-D-xylulose 5-phosphate + CO2 [RHEA:12605]
  Cofactors: Mg(2+), thiamine diphosphate
  Function: Catalyzes the acyloin condensation reaction between C atoms 2 and 3 of pyruvate and glyceraldehyde 3-phosphate to yield 1-deoxy-D-xylulose-5-phosphate (DXP).
  Evidence for the pathway: by sequence model

Pathway: 1-deoxy-D-xylulose 5-phosphate biosynthesis (metabolic intermediate biosynthesis) in Bordetella petrii (strain ATCC BAA-461 / DSM 12804 / CCUG 43448 / CIP 107267 / Se-1111R).
